Organism: Sarocladium sp. 'schorii'
EC: 1.1.1.-
Specific function: Oxidoreductase; part of the gene cluster that mediates the biosynthesis of xenovulene A, an unusual meroterpenoid that has potent inhibitory effects on the human gamma-aminobutyrate A (GABAA) benzodiazepine receptor (PubMed:29773797). The first step of xenovulene A biosynthesis is the biosynthesis of 3-methylorcinaldehyde performed by the non-reducing polyketide synthase aspks1 (PubMed:17912413, PubMed:29773797, PubMed:20552126). The salicylate hydroxylase asL1 then catalyzes the oxidative dearomatization of 3-methylorcinaldehyde to yield a dearomatized hydroxycyclohexadione (PubMed:29773797). The 2-oxoglutarate-dependent dioxygenase asL3 further catalyzes the oxidative ring expansion to provide the first tropolone metabolite (PubMed:29773797). The cytochrome P450 monooxygenase asR2 allows the synthesis of tropolone hemiacetal (PubMed:29773797). In parallel, a previously unrecognised class of terpene cyclase, asR6, produces alpha-humulene from farnesylpyrophosphate (FPP) (PubMed:29773797). The putative Diels-Alderase asR5 probably catalyzes the formation of the tropolone-humulene skeleton by linking humulene and the polyketide moiety (PubMed:29773797). Oxidative-ring contractions catalyzed by asL4 and asL6 then processively remove carbon atoms from the polyketide to yield xenovulene A (PubMed:29773797).

Associated metabolites:
Benzodiazepine; Hemiacetal; Tropolone

Gene Ontology:
Molecular function: oxidoreductase activity

References:
PMID 17912413, PMID 29773797, PMID 9262310, PMID 20552126

Protein: Oxidoreductase asL5 (gene ASL5, UniProt A0A2U8U2K8, HMDBP12632); also called Xenovulene A biosynthesis cluster protein L5